RHEA:81387: N(6)-[(S)-lactoyl]-L-lysyl-[protein] + H2O = (S)-lactate + L-lysyl-[protein]

Left side:
- N(6)-[(S)-lactoyl]-L-lysyl-[protein]: GENERIC:19466; reactive part N(6)-[(S)-lactoyl]-L-lysine residue (CHEBI:231527)
- H2O [water]: CHEBI:15377; formula H2O, charge 0; SMILES O
Right side:
- (S)-lactate: CHEBI:16651; formula C3H5O3, charge -1; SMILES C[C@H](O)C(=O)[O-]
- L-lysyl-[protein]: GENERIC:9752; reactive part L-lysine residue (CHEBI:29969)
Reaction SMILES (left to right): *N[C@@H](CCCCNC(=O)[C@H](C)O)C(*)=O.[H]O[H]>>C[C@H](O)C(=O)[O-].*N[C@@H](CCCC[NH3+])C(*)=O
Status: approved, chemically balanced.
Gene Ontology function: GO:0160216 protein lysine delactylase activity
Specific form of: N(6)-acyl-L-lysyl-[protein] + H2O = a carboxylate + L-lysyl-[protein] (RHEA:85139)

Enzymes curated in Swiss-Prot (17 proteins, 9 organisms):
- Homo sapiens (Human): HDAC3, Histone deacetylase 3 (O15379; physiological direction left-to-right; experimental; PMID:35044827, PMID:38961290); HDAC1, Histone deacetylase 1 (Q13547; physiological direction left-to-right; experimental; PMID:35044827); HDAC2, Histone deacetylase 2 (Q92769; physiological direction left-to-right; experimental; PMID:35044827)
- Bos taurus (Bovine): HDAC1, Histone deacetylase 1 (Q32PJ8; physiological direction left-to-right; by similarity)
- Danio rerio (Zebrafish) (Brachydanio rerio): hdac3, Histone deacetylase 3 (Q803C3; physiological direction left-to-right; by similarity)
- Gallus gallus (Chicken): HDAC1, Histone deacetylase 1 (P56517; physiological direction left-to-right; by similarity); HDAC2, Histone deacetylase 2 (P56519; physiological direction left-to-right; by similarity); HDAC3, Histone deacetylase 3 (P56520; physiological direction left-to-right; by similarity)
- Mus musculus (Mouse): Hdac1, Histone deacetylase 1 (O09106; physiological direction left-to-right; by similarity); Hdac3, Histone deacetylase 3 (O88895; physiological direction left-to-right; by similarity); Hdac2, Histone deacetylase 2 (P70288; physiological direction left-to-right; by similarity)
- Pongo abelii (Sumatran orangutan) (Pongo pygmaeus abelii): HDAC1, Histone deacetylase 1 (Q5RAG0; physiological direction left-to-right; by similarity); HDAC3, Histone deacetylase 3 (Q5RB76; physiological direction left-to-right; by similarity)
- Rattus norvegicus (Rat): Hdac1, Histone deacetylase 1 (Q4QQW4; physiological direction left-to-right; by similarity); Hdac3, Histone deacetylase 3 (Q6P6W3; physiological direction left-to-right; by similarity)
- Xenopus laevis (African clawed frog): hdac3, Histone deacetylase 3 (Q6IRL9; physiological direction left-to-right; by similarity)
- Xenopus tropicalis (Western clawed frog) (Silurana tropicalis): hdac3, Histone deacetylase 3 (Q28DV3; physiological direction left-to-right; by similarity)

Literature: PMID:38961290, PMID:35044827
